A KEGG ortholog group

Pathways
  Neuroactive ligand-receptor interaction (map04080)

Name of this ortholog: orexigenic neuropeptide QRFP
KEGG ortholog K25693
Symbol: QRFP

Genes in model organisms
  Homo sapiens (human): QRFP
  Mus musculus (house mouse): Qrfp
  Rattus norvegicus (rat): Qrfp
